One subsystem of Ankrah2021 - Genome scale metabolic model of Drosophila gut microbe Acetobacter fabarum (BioModels MODEL2002040002), a genome-scale metabolic model of Acetobacter fabarum: 21 reactions and 8 genes.

1. Trans-2-decenoyl-ACP isomerase, EC 4.2.1.-
   trans-Dec-2-enoyl-[acyl-carrier protein] <-> cis-dec-3-enoyl-[acyl-carrier protein] (n-C10:1)  (cytoplasm)
   Genes: HK20_09800

2. 3-oxoacyl-[acyl-carrier-protein] synthase (n-C12:1), EC 2.3.1.179
   cis-dec-3-enoyl-[acyl-carrier protein] (n-C10:1) + H+ + Malonyl-[acyl-carrier protein] -> 3-oxo-cis-dodec-5-enoyl-[acyl-carrier protein] + acyl carrier protein + CO2  (cytoplasm)
   Genes: HK20_11550 or HK20_01360

3. 3-oxoacyl-[acyl-carrier-protein] reductase (n-C12:1), EC 1.1.1.100
   3-oxo-cis-dodec-5-enoyl-[acyl-carrier protein] + H+ + NADPH -> (R)-3-hydroxy-cis-dodec-5-enoyl-[acyl-carrier protein] + NADP+  (cytoplasm)
   Genes: HK20_01370 or HK20_05215 or HK20_03135 or HK20_03825

4. 3-hydroxyacyl-[acyl-carrier-protein] dehydratase (n-C12:1), EC 4.2.1.59
   (R)-3-hydroxy-cis-dodec-5-enoyl-[acyl-carrier protein] -> H2O + trans-3-cis-5-dodecenoyl-[acyl-carrier protein]  (cytoplasm)
   Genes: HK20_09800

5. Enoyl-[acyl-carrier-protein] reductase (NADH) (n-C12:1), EC 1.3.1.9
   H+ + NADH + trans-3-cis-5-dodecenoyl-[acyl-carrier protein] -> cis-dodec-5-enoyl-[acyl-carrier protein] (n-C12:1) + NAD+  (cytoplasm)
   Genes: HK20_01200

6. 3-oxoacyl-[acyl-carrier-protein] synthase (n-C14:1), EC 2.3.1.179
   cis-dodec-5-enoyl-[acyl-carrier protein] (n-C12:1) + H+ + Malonyl-[acyl-carrier protein] -> 3-oxo-cis-myristol-7-eoyl-[acyl-carrier protein] + acyl carrier protein + CO2  (cytoplasm)
   Genes: HK20_11550 or HK20_01360

7. 3-oxoacyl-[acyl-carrier-protein] reductase (n-C14:1), EC 1.1.1.100
   3-oxo-cis-myristol-7-eoyl-[acyl-carrier protein] + H+ + NADPH -> (R)-3-hydroxy-cis-myristol-7-eoyl-[acyl-carrier protein] + NADP+  (cytoplasm)
   Genes: HK20_01370 or HK20_05215 or HK20_03135 or HK20_03825

8. 3-hydroxyacyl-[acyl-carrier-protein] dehydratase (n-C14:1), EC 4.2.1.59
   (R)-3-hydroxy-cis-myristol-7-eoyl-[acyl-carrier protein] -> H2O + trans-3-cis-7-myristoleoyl-[acyl-carrier protein]  (cytoplasm)
   Genes: HK20_09800

9. Enoyl-[acyl-carrier-protein] reductase (NADH) (n-C14:1), EC 1.3.1.9
   H+ + NADH + trans-3-cis-7-myristoleoyl-[acyl-carrier protein] -> NAD+ + cis-tetradec-7-enoyl-[acyl-carrier protein] (n-C14:1)  (cytoplasm)
   Genes: HK20_01200

10. 3-oxoacyl-[acyl-carrier-protein] synthase (n-C16:1), EC 2.3.1.179
   H+ + Malonyl-[acyl-carrier protein] + cis-tetradec-7-enoyl-[acyl-carrier protein] (n-C14:1) -> 3-oxo-cis-palm-9-eoyl-[acyl-carrier protein] + acyl carrier protein + CO2  (cytoplasm)
   Genes: HK20_11550 or HK20_01360

11. 3-oxoacyl-[acyl-carrier-protein] reductase (n-C16:1), EC 1.1.1.100
   3-oxo-cis-palm-9-eoyl-[acyl-carrier protein] + H+ + NADPH -> (R)-3-hydroxy-cis-palm-9-eoyl-[acyl-carrier protein] + NADP+  (cytoplasm)
   Genes: HK20_01370 or HK20_05215 or HK20_03135 or HK20_03825

12. 3-hydroxyacyl-[acyl-carrier-protein] dehydratase (n-C16:1), EC 4.2.1.59
   (R)-3-hydroxy-cis-palm-9-eoyl-[acyl-carrier protein] -> H2O + trans-3-cis-9-palmitoleoyl-[acyl-carrier protein]  (cytoplasm)
   Genes: HK20_09800

13. Enoyl-[acyl-carrier-protein] reductase (NADH) (n-C16:1), EC 1.3.1.9
   H+ + NADH + trans-3-cis-9-palmitoleoyl-[acyl-carrier protein] -> cis-hexadec-9-enoyl-[acyl-carrier protein] (n-C16:1) + NAD+  (cytoplasm)
   Genes: HK20_01200

14. 3-oxoacyl-[acyl-carrier-protein] synthase (n-C18:1), EC 2.3.1.179
   H+ + cis-hexadec-9-enoyl-[acyl-carrier protein] (n-C16:1) + Malonyl-[acyl-carrier protein] -> 3-oxo-cis-vacc-11-enoyl-[acyl-carrier protein] + acyl carrier protein + CO2  (cytoplasm)
   Genes: HK20_11550 or HK20_01360

15. 3-oxoacyl-[acyl-carrier-protein] reductase (n-C18:1), EC 1.1.1.100
   3-oxo-cis-vacc-11-enoyl-[acyl-carrier protein] + H+ + NADPH -> (R)-3-hydroxy-cis-vacc-11-enoyl-[acyl-carrier protein] + NADP+  (cytoplasm)
   Genes: HK20_01370 or HK20_05215 or HK20_03135 or HK20_03825

16. 3-hydroxyacyl-[acyl-carrier-protein] dehydratase (n-C18:1), EC 4.2.1.59
   (R)-3-hydroxy-cis-vacc-11-enoyl-[acyl-carrier protein] -> H2O + trans-3-cis-11-vacceoyl-[acyl-carrier protein]  (cytoplasm)
   Genes: HK20_09800

17. Enoyl-[acyl-carrier-protein] reductase (NADH) (n-C18:1), EC 1.3.1.9
   H+ + NADH + trans-3-cis-11-vacceoyl-[acyl-carrier protein] -> NAD+ + cis-octadec-11-enoyl-[acyl-carrier protein] (n-C18:1)  (cytoplasm)
   Genes: HK20_01200

18. Enoyl-[acyl-carrier-protein] reductase (NADPH) (n-C18:1), EC 1.3.1.10
   H+ + NADPH + trans-3-cis-11-vacceoyl-[acyl-carrier protein] -> NADP+ + cis-octadec-11-enoyl-[acyl-carrier protein] (n-C18:1)  (cytoplasm)
   Genes: HK20_01200

19. Enoyl-[acyl-carrier-protein] reductase (NADPH) (n-C16:1), EC 1.3.1.10
   H+ + NADPH + trans-3-cis-9-palmitoleoyl-[acyl-carrier protein] -> cis-hexadec-9-enoyl-[acyl-carrier protein] (n-C16:1) + NADP+  (cytoplasm)
   Genes: HK20_01200

20. Enoyl-[acyl-carrier-protein] reductase (NADPH) (n-C14:1), EC 1.3.1.10
   H+ + NADPH + trans-3-cis-7-myristoleoyl-[acyl-carrier protein] -> NADP+ + cis-tetradec-7-enoyl-[acyl-carrier protein] (n-C14:1)  (cytoplasm)
   Genes: HK20_01200

21. Enoyl-[acyl-carrier-protein] reductase (NADPH) (n-C12:1), EC 1.3.1.10
   H+ + NADPH + trans-3-cis-5-dodecenoyl-[acyl-carrier protein] -> cis-dodec-5-enoyl-[acyl-carrier protein] (n-C12:1) + NADP+  (cytoplasm)
   Genes: HK20_01200

Genes: HK20_09800, HK20_11550, HK20_01360, HK20_01370, HK20_05215, HK20_03135, HK20_03825, HK20_01200

Subsystem: Fatty Acid Elongation-Unsaturated